Glycogen_synthesis
Type: phenotype
Organism: Homo sapiens
Identifier: SIGNOR-PH39

Curated causal relations that act on it:
- GYS1 (Glycogen [starch] synthase, muscle) up-regulates Glycogen_synthesis (phenotype) (indirect).
  Evidence (PMID 14593110; Chlorocebus aethiops, COS cell): Glycogen synthase, a key enzyme in the regulation of glycogen synthesis by insulin, is controlled by multisite phosphorylation.